A mathematical model (Mus musculus)

Compartments: cytoplasm (size 1) GO:0005737; nucleus (size 1) GO:0005634

Species
- IKK [cytoplasm]: initial 0; UniProt O88351 Ikbkb; UniProt O88522 Ikbkg; UniProt Q60680 Chuk
- IKK_IkBalpha [cytoplasm]: initial 0; UniProt O88351 Ikbkb; UniProt O88522 Ikbkg; UniProt Q60680 Chuk; UniProt Q9Z1E3 Nfkbia
- IKK_IkBalpha_NFkB [cytoplasm]: initial 0; UniProt O88351 Ikbkb; UniProt O88522 Ikbkg; UniProt Q60680 Chuk; UniProt Q9Z1E3 Nfkbia; UniProt P25799 Nfkb1
- IKK_IkBbeta [cytoplasm]: initial 0; UniProt O88351 Ikbkb; UniProt O88522 Ikbkg; UniProt Q60680 Chuk; UniProt Q60778 Nfkbib
- IKK_IkBbeta_NFkB [cytoplasm]: initial 0; UniProt Q60680 Chuk; UniProt O88351 Ikbkb; UniProt O88522 Ikbkg; UniProt Q60778 Nfkbib; UniProt P25799 Nfkb1
- IKK_IkBeps [cytoplasm]: initial 0; UniProt O88351 Ikbkb; UniProt O88522 Ikbkg; UniProt Q60680 Chuk; UniProt O54910 Nfkbie
- IKK_IkBeps_NFkB [cytoplasm]: initial 0; UniProt O54910 Nfkbie; UniProt O88351 Ikbkb; UniProt O88522 Ikbkg; UniProt Q60680 Chuk; UniProt P25799 Nfkb1
- IkBalpha [cytoplasm]: initial 0.1; UniProt Q9Z1E3 Nfkbia
- IkBalpha_NFkB [cytoplasm]: initial 0; UniProt P25799 Nfkb1; UniProt Q9Z1E3 Nfkbia
- IkBalpha_nuc [nucleus]: initial 0; UniProt Q9Z1E3 Nfkbia
- IkBalpha_nuc_NFkB_nuc [nucleus]: initial 0; UniProt Q9Z1E3 Nfkbia; UniProt P25799 Nfkb1
- IkBalpha_transcript [nucleus]: initial 0
- IkBbeta [cytoplasm]: initial 0; UniProt Q60778 Nfkbib
- IkBbeta_NFkB [cytoplasm]: initial 0; UniProt Q60778 Nfkbib; UniProt P25799 Nfkb1
- IkBbeta_nuc [nucleus]: initial 0; UniProt Q60778 Nfkbib
- IkBbeta_nuc_NFkB_nuc [nucleus]: initial 0; UniProt Q60778 Nfkbib; UniProt P25799 Nfkb1
- IkBbeta_transcript [nucleus]: initial 0
- IkBeps [cytoplasm]: initial 0; UniProt O54910 Nfkbie
- IkBeps_NFkB [cytoplasm]: initial 0; UniProt O54910 Nfkbie; UniProt P25799 Nfkb1
- IkBeps_nuc [nucleus]: initial 0; UniProt O54910 Nfkbie
- IkBeps_nuc_NFkB_nuc [nucleus]: initial 0; UniProt O54910 Nfkbie; UniProt P25799 Nfkb1
- IkBeps_transcript [nucleus]: initial 0
- NFkB [cytoplasm]: initial 0.1; UniProt P25799 Nfkb1
- NFkB_nuc [nucleus]: initial 0.001; UniProt P25799 Nfkb1

Reactions
1. NFkB-IkBalpha complex formation: NFkB [cytoplasm] + IkBalpha [cytoplasm] <=> IkBalpha_NFkB [cytoplasm]
   rate = cytoplasm * (a4 * IkBalpha * NFkB - d4 * IkBalpha_NFkB)
   GO:0005515
2. IkBalpha degradation: IkBalpha_NFkB [cytoplasm] => NFkB [cytoplasm]
   rate = cytoplasm * deg4 * IkBalpha_NFkB
   GO:0044257
3. IkBbeta degradation: IkBbeta_NFkB [cytoplasm] => NFkB [cytoplasm]
   rate = cytoplasm * deg4 * IkBbeta_NFkB
   GO:0044257
4. IkBeps degradation: IkBeps_NFkB [cytoplasm] => NFkB [cytoplasm]
   rate = cytoplasm * deg4 * IkBeps_NFkB
   GO:0044257
5. NFkB translocation: NFkB [cytoplasm] <=> NFkB_nuc [nucleus]
   rate = cytoplasm * k1 * NFkB - nucleus * k01 * NFkB_nuc
   GO:0000060
6. NFkB-IkBalpha complex formation: NFkB_nuc [nucleus] + IkBalpha_nuc [nucleus] <=> IkBalpha_nuc_NFkB_nuc [nucleus]
   rate = nucleus * (a4 * IkBalpha_nuc * NFkB_nuc - d4 * IkBalpha_nuc_NFkB_nuc)
   GO:0043623, GO:0005515
7. NFkB-IkBbeta complex formation: NFkB_nuc [nucleus] + IkBbeta_nuc [nucleus] <=> IkBbeta_nuc_NFkB_nuc [nucleus]
   rate = nucleus * (a5 * IkBbeta_nuc * NFkB_nuc - d5 * IkBbeta_nuc_NFkB_nuc)
   GO:0043623, GO:0005515
8. NFkB-IkBeps complex formation: NFkB_nuc [nucleus] + IkBeps_nuc [nucleus] <=> IkBeps_nuc_NFkB_nuc [nucleus]
   rate = nucleus * (a6 * IkBeps_nuc * NFkB_nuc - d6 * IkBeps_nuc_NFkB_nuc)
   GO:0043623, GO:0005515
9. IkBalpha transcription: (nothing) => IkBalpha_transcript [nucleus]
   rate = nucleus * tr2a
   GO:0006351
10. IkBalpha inducible transcription: (nothing) => IkBalpha_transcript [nucleus]
   modifier: NFkB_nuc [nucleus] (raises the rate)
   rate = nucleus * tr2 * NFkB_nuc^2
   GO:0006351
11. IkBalpha transcript degradation: IkBalpha_transcript [nucleus] => (nothing)
   rate = nucleus * tr3 * IkBalpha_transcript
   GO:0006402
12. NFkB-IkBbeta complex formation: NFkB [cytoplasm] + IkBbeta [cytoplasm] <=> IkBbeta_NFkB [cytoplasm]
   rate = cytoplasm * (a5 * IkBbeta * NFkB - d5 * IkBbeta_NFkB)
   GO:0005515
13. IkBbeta transcription: (nothing) => IkBbeta_transcript [nucleus]
   rate = nucleus * tr2b
   GO:0006351
14. IkBbeta transcript degradation: IkBbeta_transcript [nucleus] => (nothing)
   rate = nucleus * tr3 * IkBbeta_transcript
   GO:0006402
15. IkBeps transcription: (nothing) => IkBeps_transcript [nucleus]
   rate = nucleus * tr2e
   GO:0006351
16. IkBeps transcript degradation: IkBeps_transcript [nucleus] => (nothing)
   rate = nucleus * tr3 * IkBeps_transcript
   GO:0006402
17. IKK-IkBalpha complex formation: IKK [cytoplasm] + IkBalpha [cytoplasm] <=> IKK_IkBalpha [cytoplasm]
   rate = cytoplasm * (a1 * IkBalpha * IKK - d1 * IKK_IkBalpha)
   GO:0043623, GO:0005515
18. IkBalpha synthesis: (nothing) => IkBalpha [cytoplasm]
   modifier: IkBalpha_transcript [nucleus] (raises the rate)
   rate = nucleus * tr1 * IkBalpha_transcript
   GO:0006412
19. IkBalpha degradation: IkBalpha [cytoplasm] => (nothing)
   rate = cytoplasm * deg1 * IkBalpha
   GO:0044257
20. IkBalpha translocation: IkBalpha [cytoplasm] <=> IkBalpha_nuc [nucleus]
   rate = cytoplasm * tp1 * IkBalpha - nucleus * tp2 * IkBalpha_nuc
   GO:0000060
21. IKK-IkBbeta complex formation: IKK [cytoplasm] + IkBbeta [cytoplasm] <=> IKK_IkBbeta [cytoplasm]
   rate = cytoplasm * (a2 * IkBbeta * IKK - d2 * IKK_IkBbeta)
   GO:0043623, GO:0005515
22. IkBbeta synthesis: (nothing) => IkBbeta [cytoplasm]
   modifier: IkBbeta_transcript [nucleus] (raises the rate)
   rate = nucleus * tr1 * IkBbeta_transcript
   GO:0006412
23. NFkB-IkBeps complex formation: NFkB [cytoplasm] + IkBeps [cytoplasm] <=> IkBeps_NFkB [cytoplasm]
   rate = cytoplasm * (a6 * IkBeps * NFkB - d6 * IkBeps_NFkB)
   GO:0005515
24. IkBbeta degradation: IkBbeta [cytoplasm] => (nothing)
   rate = cytoplasm * deg1 * IkBbeta
   GO:0044257
25. IkBbeta translocation: IkBbeta [cytoplasm] <=> IkBbeta_nuc [nucleus]
   rate = cytoplasm * 0.5 * tp1 * IkBbeta - nucleus * 0.5 * tp2 * IkBbeta_nuc
   GO:0000060
26. IKK-IkBeps complex formation: IKK [cytoplasm] + IkBeps [cytoplasm] <=> IKK_IkBeps [cytoplasm]
   rate = cytoplasm * (a3 * IkBeps * IKK - d3 * IKK_IkBeps)
   GO:0043623, GO:0005515
27. IkBeps synthesis: (nothing) => IkBeps [cytoplasm]
   modifier: IkBeps_transcript [nucleus] (raises the rate)
   rate = nucleus * tr1 * IkBeps_transcript
   GO:0006412
28. IkBeps degradation: IkBeps [cytoplasm] => (nothing)
   rate = cytoplasm * deg1 * IkBeps
   GO:0044257
29. IkBeps translocation: IkBeps [cytoplasm] <=> IkBeps_nuc [nucleus]
   rate = cytoplasm * 0.5 * tp1 * IkBeps - nucleus * 0.5 * tp2 * IkBeps_nuc
   GO:0000060
30. IKK-binary IkBalpha NFkB complex formation: IKK [cytoplasm] + IkBalpha_NFkB [cytoplasm] <=> IKK_IkBalpha_NFkB [cytoplasm]
   rate = cytoplasm * (a7 * IKK * IkBalpha_NFkB - d1 * IKK_IkBalpha_NFkB)
   GO:0005515, GO:0043623
31. IkBalpha_NFkB translocation: IkBalpha_nuc_NFkB_nuc [nucleus] => IkBalpha_NFkB [cytoplasm]
   rate = nucleus * k2 * IkBalpha_nuc_NFkB_nuc
   GO:0006611
32. IKK binary IkBbeta NFkB complex formation: IKK [cytoplasm] + IkBbeta_NFkB [cytoplasm] <=> IKK_IkBbeta_NFkB [cytoplasm]
   rate = cytoplasm * (a8 * IKK * IkBbeta_NFkB - d2 * IKK_IkBbeta_NFkB)
   GO:0005515, GO:0043623
33. IkBbeta_NFkB translocation: IkBbeta_nuc_NFkB_nuc [nucleus] => IkBbeta_NFkB [cytoplasm]
   rate = nucleus * k2_IkBbeta_nuc_NFkB_nuc * (fr_after_trigger + flag_for_after_trigger) * IkBbeta_nuc_NFkB_nuc
   with k2_IkBbeta_nuc_NFkB_nuc = 0.0069
   GO:0006611
34. NFkB-binary IKK IkBalpha complex formation: NFkB [cytoplasm] + IKK_IkBalpha [cytoplasm] <=> IKK_IkBalpha_NFkB [cytoplasm]
   rate = cytoplasm * (a4 * IKK_IkBalpha * NFkB - d4 * IKK_IkBalpha_NFkB)
   GO:0043623, GO:0005515
35. IKK binary IkBeps NFkB complex formation: IKK [cytoplasm] + IkBeps_NFkB [cytoplasm] <=> IKK_IkBeps_NFkB [cytoplasm]
   rate = cytoplasm * (a9 * IKK * IkBeps_NFkB - d3 * IKK_IkBeps_NFkB)
   GO:0005515, GO:0043623
36. IkBeps_NFkB translocation: IkBeps_nuc_NFkB_nuc [nucleus] => IkBeps_NFkB [cytoplasm]
   rate = nucleus * 0.5 * k2_eps * IkBeps_nuc_NFkB_nuc
   GO:0006611
37. IkBalpha degradation: IKK_IkBalpha [cytoplasm] => IKK [cytoplasm]
   rate = cytoplasm * r1 * IKK_IkBalpha
   EC 2.7.11.10, GO:0044257
38. IkBbeta degradation: IKK_IkBbeta [cytoplasm] => IKK [cytoplasm]
   rate = cytoplasm * r2 * IKK_IkBbeta
   EC 2.7.11.10, GO:0044257
39. IkBeps degradation: IKK_IkBeps [cytoplasm] => IKK [cytoplasm]
   rate = cytoplasm * r3 * IKK_IkBeps
   EC 2.7.11.10, GO:0044257
40. IKK consumption: IKK [cytoplasm] => (nothing)
   rate = cytoplasm * k02 * IKK
41. IkBalpha degradation: IKK_IkBalpha_NFkB [cytoplasm] => NFkB [cytoplasm] + IKK [cytoplasm]
   rate = cytoplasm * r4 * IKK_IkBalpha_NFkB
   GO:0044257, EC 2.7.11.10
42. NFkB binary IKK IkBbeta complex formation: NFkB [cytoplasm] + IKK_IkBbeta [cytoplasm] <=> IKK_IkBbeta_NFkB [cytoplasm]
   rate = cytoplasm * (a5 * IKK_IkBbeta * NFkB - d5 * IKK_IkBbeta_NFkB)
   GO:0043623, GO:0005515
43. IkBbeta degradation: IKK_IkBbeta_NFkB [cytoplasm] => NFkB [cytoplasm] + IKK [cytoplasm]
   rate = cytoplasm * r5 * IKK_IkBbeta_NFkB
   GO:0044257, EC 2.7.11.10
44. NFkB binary IKK IkBeps complex formation: NFkB [cytoplasm] + IKK_IkBeps [cytoplasm] <=> IKK_IkBeps_NFkB [cytoplasm]
   rate = cytoplasm * (a6 * IKK_IkBeps * NFkB - d6 * IKK_IkBeps_NFkB)
   GO:0043623, GO:0005515
45. IkBeps degradation: IKK_IkBeps_NFkB [cytoplasm] => NFkB [cytoplasm] + IKK [cytoplasm]
   rate = cytoplasm * r6 * IKK_IkBeps_NFkB
   GO:0044257, EC 2.7.11.10

Rules and equations
- d(fr_after_trigger)/dt = trigger_value * (-0.5) / (1 + t - 2000)^2
- Total_NFkBn = IkBbeta_nuc_NFkB_nuc + NFkB_nuc
- Total_IkBalpha = IkBalpha + IkBalpha_NFkB + IKK_IkBalpha + IKK_IkBalpha_NFkB
- Total_IkBeps = IkBeps + IkBeps_NFkB + IKK_IkBeps + IKK_IkBeps_NFkB
- Total_IkBbeta = IkBbeta + IkBbeta_NFkB + IKK_IkBbeta + IKK_IkBbeta_NFkB

Parameters
a1 = 1.35; a2 = 0.36; a3 = 0.54; a4 = 30; a5 = 30; a6 = 30; a7 = 11.1; a8 = 2.88; a9 = 4.2; d1 = 0.075; d2 = 0.105; d3 = 0.105
d4 = 0.03; d5 = 0.03; d6 = 0.03; deg1 = 0.00678; deg4 = 0.00135; flag_for_after_trigger = 0.5; fr = 1; fr_after_trigger = 0.5; k01 = 0.0048; k02 = 0.0072; k1 = 5.4; k2 = 0.828
k2_beta = 0.624; k2_eps = 0.624; r1 = 0.2442; r2 = 0.09; r3 = 0.132; r4 = 1.224; r5 = 0.45; r6 = 0.66; tp1 = 0.018; tp2 = 0.012; tr1 = 0.2448; tr2 = 0.99
tr2a = 9.25e-05; tr2b = 1.068e-05; tr2e = 7.62e-06; tr3 = 0.0168; trigger_value = 0

Events
- event_0000001: when t >= 2000 and trigger_value = 0, set IKK = 0.1, trigger_value = 1, flag_for_after_trigger = 0

This is hoffmann2 (SBML model, repository ICB-DCM/solverstudy).

Organism: Mus musculus